Organism: Borago officinalis (Bourrache) (Borage)

Member: Acyl-lipid (9-3)-desaturase, UniProt O04353, EC 1.14.19.47
  (9Z,12Z,15Z)-octadecatrienoyl-containing glycerolipid + 2 Fe(II)-[cytochrome b5] + O2 + 2 H(+) = (6Z,9Z,12Z,15Z)-octadecatetraenoyl-containing glycerolipid + 2 Fe(III)-[cytochrome b5] + 2 H2O [RHEA:46288] PMID:9108131
  a (9Z,12Z)-octadecadienoyl-containing glycerolipid + 2 Fe(II)-[cytochrome b5] + O2 + 2 H(+) = (6Z,9Z,12Z)-octadecatrienoyl-containing glycerolipid + 2 Fe(III)-[cytochrome b5] + 2 H2O [RHEA:46284] PMID:9108131
  Location: Endoplasmic reticulum membrane; Multi-pass membrane protein
  Function: Fatty acid desaturase able to introduce a delta(6)-double bond into delta(9)-unsaturated fatty-acid substrates. Can use both linoleic acid (18:2(9Z,12Z)) and alpha-linolenic acid (18:3(9Z,12Z,15Z)) as substrates.
  Evidence for the pathway: experimental (PMID:9108131)

Pathway: polyunsaturated fatty acid biosynthesis (lipid metabolism) in Borago officinalis (Bourrache) (Borage).
